Pathway figure: Putative TLR signal pathway
Paper: Deep sequencing-based transcriptome profiling analysis of bacteria-challenged Lateolabrax japonicus reveals insight into the immune-relevant genes in marine fish. Li-xin Xiang, et al. BMC Genomics. 2010;11:472-472. PMC3091668, Figure 4
Candidate Homo sapiens genes, from OCR of the figure and alias matching: SIGIRR, BTK, TIRAP, TOLLIP, IRAK1, MAVS, TRAF6, TRAF3, TAB2, TAB1, TBK1, IRF3, IRF7, TLR4, TLR7, MYD88, TLR8, TLR3, TLR1

Caption: Putative TLR signal pathway. Putative TLR signal pathway of L. japonicus was constructed based on knowledge of TLR signalling in mammalian species. However, most interactions have to be confirmed experimentally.
